Cellulose degradation in Thermotoga neapolitana (strain ATCC 49049 / DSM 4359 / NBRC 107923 / NS-E)

Class: Glycan metabolism

Member: Cellobiose phosphorylase, gene cbpA (CTN_0783), UniProt B9K7M6, EC 2.4.1.20
  D-cellobiose + phosphate = alpha-D-glucose 1-phosphate + D-glucose [RHEA:19493] PMID:10960102
  Evidence for the pathway: curator inference (PMID:10960102)
Member: 1,4-beta-D-glucan glucohydrolase, gene gghA (CTN_0782), UniProt B9K7M5, EC 3.2.1.74, 3.2.1.21
  Hydrolysis of (1->4)-linkages in (1->4)-beta-D-glucans, to remove successive glucose units. PMID:10960102
  Hydrolysis of terminal, non-reducing beta-D-glucosyl residues with release of beta-D-glucose. PMID:10960102
  Regulation: Activated by glucose up to 200 mM when p-nitrophenyl-beta-glucoside is used as the substrate. This activation by end product concentrations may be due to a transglycosylation activity of the enzyme.
  Function: Broad substrate specificity glycosidase. Releases glucose from soluble glucooligomers, with a preference for longer oligomers; acts more readily on cellotetraose than on cellobiose. Displays similar activities towards the disaccharides lactose and cellobiose. Is also able to hydrolyze various aryl-beta-glycosides in vitro.
  Evidence for the pathway: curator inference (PMID:10960102)
